Pathway: L-isoleucine biosynthesis
Organism: Thioalkalivibrio sulfidiphilus (strain HL-EbGR7)

Class: Amino-acid biosynthesis

Sub-pathway: L-isoleucine from 2-oxobutanoate
Step 2 of 4: Ketol-acid reductoisomerase (NADP(+)), gene ilvC (Tgr7_2156), UniProt B8GUB6, EC 1.1.1.86
  (2R)-2,3-dihydroxy-3-methylbutanoate + NADP(+) = (2S)-2-acetolactate + NADPH + H(+) [RHEA:22068]
  (2R,3R)-2,3-dihydroxy-3-methylpentanoate + NADP(+) = (S)-2-ethyl-2-hydroxy-3-oxobutanoate + NADPH + H(+) [RHEA:13493]
  Cofactors: Mg(2+)
  Function: Involved in the biosynthesis of branched-chain amino acids (BCAA). Catalyzes an alkyl-migration followed by a ketol-acid reduction of (S)-2-acetolactate (S2AL) to yield (R)-2,3-dihydroxy-isovalerate. In the isomerase reaction, S2AL is rearranged via a Mg-dependent methyl migration to produce 3-hydroxy-3-methyl-2-ketobutyrate (HMKB). In the reductase reaction, this 2-ketoacid undergoes a metal-dependent reduction by NADPH to yield (R)-2,3-dihydroxy-isovalerate.
  Evidence for the pathway: by sequence model
